Subunit: ZNF568
Organism: Homo sapiens

Complexes listed under this subunit:
1. ZNF568 x2 [PDB; PDB:7w5q]